Reaction: Rhizocticin D = phosphonoacetaldehyde
Not balanced or not checked.
Compounds:
- Rhizocticin D (MNXM732539; chebi:81413), C17H33N6O7P, charge 0, SMILES CC(C)CC(N)C(=O)N[C@@H](CCCNC(=N)N)C(=O)N[C@@H](/C=C\CP(=O)(O)O)C(=O)O
- phosphonoacetaldehyde (MNXM803; chebi:58383), C2H4O4P, charge -1, SMILES O=CCP(=O)([O-])O

The same reaction in each source database:
- KEGG: Phosphonoacetaldehyde <=> Rhizocticin D
- ModelSEED: Phosphonoacetaldehyde = Rhizocticin D

Names: R08886

Source identifiers: KEGG R08886, ModelSEED rxn15841
MetaNetX MNXR112377
